Organism: Homo sapiens

Regulation collected from pathway and interaction resources:
Signalling regulators without a cited paper, each inhibits [this gene product]: PPARA [Wang]
AR (Androgen receptor) regulates transcription of [this gene product] [HTRIdb; PMID 20610535]
hsa-miR-17-3p;hsa-miR-17* targets the mRNA of [this gene product] [miRTarBase; PMID 21203553, 27505139]
Binding partners, no direction known: HEBP1 [KEGG]; NFE2L2 [KEGG]; PSMC3 [Lit-BM-17, SPIKE; PMID 11463857, 16713569]

Intercellular roles and location: intracellular

Target: TXNRD2
Identifier: Q9NNW7
Protein name: Thioredoxin reductase 2, mitochondrial